Class: enzyme

Ligands:
1. A011 (inhibitor, inhibition; pIC50 9.0; human)
2. AZD0156 (inhibitor, inhibition, selective; pIC50 9.2; human; PMID 29683659)
3. BAY-8400 (inhibitor, inhibition; pIC50 4.7; human; PMID 34428039)
4. CP466722 (inhibitor, inhibition, selective; human; PMID 18794134)
5. KU-55933 (inhibitor, inhibition, selective; pKi 8.7; human; PMID 15604286)
6. KU-55933 (inhibitor, inhibition, selective; pIC50 7.9; human; PMID 15604286)
7. KU-60019 (inhibitor, inhibition; pIC50 8.2; human; PMID 19808981)
8. XRD-0394 (inhibitor, inhibition; pIC50 8.6; human)
9. berzosertib (inhibitor, inhibition; pKi 7.5; human; PMID 23222511)
10. elrelesertib (inhibitor, inhibition; pIC50 10.1; human; PMID 29938225)
11. lartesertib (inhibitor, inhibition, selective; pIC50 9.7; human)

Target: ATM serine/threonine kinase
Family: Other PIKK family kinases
Genes: human ATM; mouse Atm; rat Atm